Tumor Promoting Roles of cGAS-STING
The cytosolic DNA-sensing cGAS-STING pathway in cancer. John Kwon, et al. Cancer Discov. ;10(1):26-39. PMC7151642, Figure 4

In metastatic tumor cells, the cGAS-STING pathway exerts its role in promoting tumorigenesis. Tumors with high chromosome instability generate micronuclei, which ruptures and releases DNA to the cytosol. STING serves as a signaling platform for a diverse array of tumorigenic programs. Chronic activation of STING signaling leads to suppression of type 1 IFN production and concurrent upregulation of noncanonical NF-κB signaling, pro-survival programs and metastasis. The release of immune-stimulating molecules, such as indoleamine 2,3-dioxygenase (IDO) and anti-inflammatory cytokines, from tumors allows the formation of an immunosuppressive microenvironment. STING may have additional roles in promoting immune evasion and metastasis through regulation of PD-L1 expression and induction of autophagy. Apart from cancer cell-autonomous roles of cGAS-STING, tumors can directly communicate with their external environment through the transfer of cGAMP to neighboring cells through gap junctions, which accelerates neoplastic progression. Artwork by Terry Helms, Graphics Department, MSKC.

Possible Homo sapiens genes, matched automatically to the figure's text: TNF, IDO1, CD274, RASA1, NFKB1, NFKB2, REL, RELA, RELB, CGAS, PDXP
